2-(1,2-Epoxy-1,2-dihydrophenyl)acetyl-CoA (cpd21301) in ModelSEED biochemistry

formula C29H38N7O18P3S, charge -4, mass 901.0; SMILES CC(C)(COP(=O)([O-])OP(=O)([O-])OC[C@H]1O[C@@H](n2cnc3c(N)ncnc32)[C@H](O)[C@@H]1OP(=O)([O-])[O-])[C@@H](O)C(=O)NCCC(=O)NCCSC(=O)CC12C=CC=CC1O2; InChIKey ZTMHVINYLDVBNO-FOGVYBFTSA-J

Synonyms: 2-{7-oxabicyclo[4.1.0]hepta-2,4-dien-1-yl}acetyl-CoA; 3'-phosphonatoadenosine 5'-{3-[(3R)-4-{[3-({2-[(7-oxabicyclo[4.1.0]hepta-2,4-dien-1-ylacetyl)sulfanyl]ethyl}amino)-3-oxopropyl]amino}-3-hydroxy-2,2-dimethyl-4-oxobutyl] diphosphate}

KEGG C20062; MetaCyc CPD0-2362; ChEBI 63458

Formed in:
- 2-Oxepin-2(3H)-ylideneacetyl-CoA => 2-(1,2-Epoxy-1,2-dihydrophenyl)acetyl-CoA (rxn16678, EC 5.3.3.18)
- NADPH + O2 + H+ + Phenylacetyl-CoA => H2O + NADP + 2-(1,2-Epoxy-1,2-dihydrophenyl)acetyl-CoA (rxn16679, EC 1.14.13.149)